Caption: . The scheme of synthesis of pH-responsive liposome and the proposed intracellular drug release pathway.
Paper: Nanoformulation of Geranylgeranyltransferase-I Inhibitors for Cancer Therapy: Liposomal Encapsulation and pH-Dependent Delivery to Cancer Cells. Jie Lu, et al. PLoS One. 2015;10(9):e0137595. PMC4564137, F1
Pathway figure: Nanoformulation of Geranylgeranyltransferase-I Inhibitors for Cancer Therapy: Liposomal Encapsulation and pH-Dependent Delivery to Cancer Cells
